MNXR156091: 3 hydroxyacyl CoA dehydratase 3 hydroxyphenylnonanoyl CoA

Reaction: 3 Hydroxyphenylnonanoyl CoA = Phenyl nona 2 enoyl CoA + H2O
Not balanced or not checked.
Compounds:
- 3 Hydroxyphenylnonanoyl CoA (MNXM1091830; biggM:3hpnonacoa)
- Phenyl nona 2 enoyl CoA (MNXM1094012; biggM:pnona2coa)
- H2O (WATER; mnx:WATER), H2O, charge 0, SMILES [H]O[H]

The same reaction in each source database:
- BiGG ECOAH17 (3 hydroxyacyl CoA dehydratase 3 hydroxyphenylnonanoyl CoA): 3 Hydroxyphenylnonanoyl CoA = H2O H2O + Phenyl nona 2 enoyl CoA
